# DGK2, diacylglycerol kinase 2 (Arabidopsis thaliana)

Lipid-related gene in the LIPID MAPS Proteome Database (LMP010128). Gene ID 836497. UniProt A8MRH8, Q9FFN7.

Synonyms: ATDGK2; DGK2; diacylglycerol kinase 2; MBK5.25; MBK5_25
Catalytic Activity: ATP + 1,2-diacyl-sn-glycerol = ADP + 1,2- diacyl-sn-glycerol 3-phosphate.
Similarity: Belongs to the eukaryotic diacylglycerol kinase family.
Similarity: Contains 1 DAGKc domain.
GO function: ATP binding (IEA); diacylglycerol kinase activity (IEA); NAD+ kinase activity (IEA)
GO process: intracellular signal transduction (IEA); protein kinase C-activating G-protein coupled receptor signaling pathway (IEA)
Domains: ATP-NAD kinase-like domain; Diacylglycerol kinase, accessory domain; Diacylglycerol kinase, catalytic domain; Protein kinase C-like, phorbol ester/diacylglycerol-binding domain